Curated chemical-gene interactions, Comparative Toxicogenomics Database
Organism: Didelphidae

Interactions in context:
- the compound inhibits the reaction [FGF23 protein results in decreased uptake of Phosphates] (PMID 12032146)

Compound: 2-(2-amino-3-methoxyphenyl)-4H-1-benzopyran-4-one (MeSH C093973)
